Organism: Bos taurus
Type: enzyme
General function: Energy production and conversion
Specific function: Core subunit of the mitochondrial membrane respiratory chain NADH dehydrogenase (Complex I) that is believed to belong to the minimal assembly required for catalysis. Complex I functions in the transfer of electrons from NADH to the respiratory chain. The immediate electron acceptor for the enzyme is believed to be ubiquinone.

Associated metabolites
Ubiquinol; QH2; NADH; Ubiquinone; Ubiquinol-6

Protein: NADH-ubiquinone oxidoreductase chain 2 (gene ND2, UniProt Q6JTH0, BMDBP00277)